References for The Pyrimidine Nucleoside-treated Membranes (PNtM) Family (TC 1.D.266)

Ostroumova, O.S., S.S. Efimova, P.D. Zlodeeva, L.A. Alexandrova, D.A. Makarov, E.S. Matyugina, V.A. Sokhraneva, A.L. Khandazhinskaya, and S.N. Kochetkov. (2024). Derivatives of Pyrimidine Nucleosides Affect Artificial Membranes Enriched with Mycobacterial Lipids. Pharmaceutics 16:.